Reaction: NADP+ + 3-Hydroxybutanoyl-CoA <-> H+ + NADPH + Acetoacetyl-CoA (SABIO-RK)

Homo sapiens: 3-oxoacyl-[acyl-carrier-protein] reductase (EC 1.1.1.100), FASN (P49327). Source: Substrate recognition by the human fatty-acid synthase (PMID 16215233).
  Acetoacetyl-CoA + NADPH + H+ => NADP+ + 3-Hydroxybutanoyl-CoA
  Acetoacetyl-CoA + H+ + NADPH => 3-Hydroxybutanoyl-CoA + NADP+
  Acetoacetyl-CoA + H+ + NADPH => NADP+ + 3-Hydroxybutanoyl-CoA
  NADPH + H+ + Acetoacetyl-CoA => 3-Hydroxybutanoyl-CoA + NADP+; rate law Michaelis-Menten; recombinant; pH 7, 25 °C; concentration(NADPH) 5e-06 to 8e-05 M, concentration(Acetoacetyl-CoA) 0.0001 M, kcat/Km(NADPH) 1e+06 ± 5.5e+05 M^-1 s^-1, Km(NADPH) 4e-06 ± 2e-06 M, kcat 4 ± 0.2 s^-1, concentration(unknown compound) 2e-08 M
  Acetoacetyl-CoA + NADPH + H+ => 3-Hydroxybutanoyl-CoA + NADP+
  NADPH + Acetoacetyl-CoA + H+ => 3-Hydroxybutanoyl-CoA + NADP+; rate law Michaelis-Menten; recombinant; pH 7, 25 °C; concentration(NADPH) 0.0001 M, concentration(Acetoacetyl-CoA) 5e-07 to 0.0001 M, kcat/Km(Acetoacetyl-CoA) 4e+05 ± 1e+05 M^-1 s^-1, concentration(unknown compound) 2e-08 M, kcat 4 ± 0.2 s^-1, Km(Acetoacetyl-CoA) 1e-05 ± 2e-06 M
  NADPH + H+ + Acetoacetyl-CoA => 3-Hydroxybutanoyl-CoA + NADP+